AREG: pathway-derived functional interactions
Reactome functional interaction network. Organism: Homo sapiens.

- AREG acts on [catalysis, same complex, shared input] ERBB2, RPS27A, SPRY1, SPRY2, UBA52, UBB, UBC.
- AREG acts on [catalysis] CSK, ERBB4, HRAS, KRAS, NRAS, PAG1, PXN.
- AREG acts on and is acted on by [activation, catalysis, same complex, shared input] EGFR.
- AREG acts on and is acted on by [catalysis] SRC.
- AREG is acted on by [activation] AAMP, FAM83B, IL1RAP, IL1RL1, IL33, IRAK1, IRAK4, MYD88, TRAF6.
- AREG is acted on by [catalysis] CSNK1D, PTPN3.
- AREG is acted on by [expression control] BRCA1, CREB1, EGR1, NFKB1, RARA, RELA, SMAD3, SMAD4, SP1.
- AREG is functionally linked, without direction, to [same complex, same reaction] TRAPPC2B.
- AREG is functionally linked, without direction, to [same complex, shared input] AAK1, ACTR2, ACTR3, AMPH, AP2A1, AP2A2, AP2B1, AP2M1, AP2S1, ARHGEF7, ARPC1A, ARPC2, ARPC3, ARPC4, ARPC5, BIN1, CBL, CDC42, CLTA, CLTB, CLTC, CLTCL1, CNIH1, CTTN, DNAJC6, DNM2, EPN1, EPN2, EPS15, EPS15L1, ERBB3, FCHO1, FCHO2, FNBP1, FNBP1L, GAB1, GAK, GAPVD1, GOLGA2, GORASP1, GRB2, HGS, HIP1, HIP1R, HSPA8, ITSN1, NECAP1, OCRL, PACSIN2, PIK3C2A, PIK3CA, PIK3R1, PLCG1, PTK2, PTPN11, RAB1A, RAB5A, REPS1, SAR1B, SEC13, SEC16A, SEC16B, SEC22B, SEC23A, SEC23IP, SEC24A, SEC24B, SEC24C, SEC24D, SEC31A, SGIP1, SH3GL2, SH3KBP1, SHC1, SNX9, SOS1, STAM, STAM2, SYNJ1, SYNJ2, TFG, TRAPPC1, TRAPPC10, TRAPPC2L, TRAPPC3, TRAPPC4, TRAPPC5, TRAPPC6A, TRAPPC6B, TRAPPC9, TRIP10, USO1, WASL.
- AREG is functionally linked, without direction, to [same complex] REPS2.
- AREG is functionally linked, without direction, to [same reaction] ELK1, SRF.
- AREG is functionally linked, without direction, to [shared input] BET1, GOSR2, SCFD1, STX5.
- AREG is inhibited by (-) [inhibition] LRIG1, PTPRK.